Comprehensive analysis of m6A-modified circRNAs in peritoneal metastasis of high grade serious carcinoma of ovary
Comprehensive analysis of m6A-modified circRNAs in peritoneal metastasis of high grade serious carcinoma of ovary. Lin Guo, et al. Front Oncol. 2022;12:988578. PMC9530810, F5

Pathway analysis of significantly altered m6A-modified circRNAs between the in situ and the peritoneal metastasis lesions of the HGSCO patients. (A) The up-regulated m6A-modified circRNAs involved in HIF-1 pathway. (B) The down-regulated m6A-modified circRNAs play important roles in MAPK signaling pathway.

Possible Homo sapiens genes, matched automatically to the figure's text: CA1, MAFK, FAS, CD14, SPX, LDHA, DAXX, CUL2, FLNA, HPD, FL1, F11, NAT2, MAX, SHE, MOS, PDK1, PFKL, TERC
